Organism: Herminiimonas arsenicoxydans

Sub-pathway: L-tryptophan from chorismate
Step 2 of 5: Anthranilate phosphoribosyltransferase, gene trpD (HEAR0198), UniProt A4G1P5, EC 2.4.2.18
  N-(5-phospho-beta-D-ribosyl)anthranilate + diphosphate = 5-phospho-alpha-D-ribose 1-diphosphate + anthranilate [RHEA:11768]
  Cofactors: Mg(2+)
  Function: Catalyzes the transfer of the phosphoribosyl group of 5-phosphorylribose-1-pyrophosphate (PRPP) to anthranilate to yield N-(5'-phosphoribosyl)-anthranilate (PRA).
  Evidence for the pathway: by sequence model
Step 3 of 5: N-(5'-phosphoribosyl)anthranilate isomerase, gene trpF (HEAR1222), UniProt A4G4G1, EC 5.3.1.24
  N-(5-phospho-beta-D-ribosyl)anthranilate = 1-(2-carboxyphenylamino)-1-deoxy-D-ribulose 5-phosphate [RHEA:21540]
  Evidence for the pathway: by sequence model
Step 4 of 5: Indole-3-glycerol phosphate synthase, gene trpC (HEAR0197), UniProt A4G1P4, EC 4.1.1.48
  1-(2-carboxyphenylamino)-1-deoxy-D-ribulose 5-phosphate + H(+) = (1S,2R)-1-C-(indol-3-yl)glycerol 3-phosphate + CO2 + H2O [RHEA:23476]
  Evidence for the pathway: by sequence model
Step 5 of 5: Tryptophan synthase alpha chain, gene trpA (HEAR1224), UniProt A4G4G3, EC 4.2.1.20
  (1S,2R)-1-C-(indol-3-yl)glycerol 3-phosphate + L-serine = D-glyceraldehyde 3-phosphate + L-tryptophan + H2O [RHEA:10532]
  Function: The alpha subunit is responsible for the aldol cleavage of indoleglycerol phosphate to indole and glyceraldehyde 3-phosphate.
  Evidence for the pathway: by sequence model

Pathway: L-tryptophan biosynthesis (amino-acid biosynthesis) in Herminiimonas arsenicoxydans.
